GOS1 (SGD:S000001023)
Organism: Saccharomyces cerevisiae S288C
Type: Gene Ontology causal activity model

Annotated activities:
- GOS1 has SNAP receptor activity [PMID 11959998]
- GOS1 acts in Golgi vesicle transport [PMID 9755865]
- GOS1 acts in vesicle fusion [PMID 11959998]
Other statements:
- GOS1 (located in Golgi medial cisterna) [PMID 16699523]
- GOS1 (part of SNARE complex) [PMID 11959998]